IFNA17: pathway-derived functional interactions
Reactome functional interaction network. Organism: Homo sapiens.

- IFNA17 acts on [activation, catalysis, inhibition, same complex, shared input] IFNAR2, JAK1, STAT2.
- IFNA17 acts on [catalysis, inhibition, same complex, shared input] IFNAR1, TYK2.
- IFNA17 acts on and is acted on by [catalysis, shared input] IFNA1, IFNA10, IFNA14, IFNA16, IFNA2, IFNA21, IFNA4, IFNA5, IFNA6, IFNA7, IFNA8, IFNB1.
- IFNA17 acts on and is inhibited (-) by [catalysis, inhibition, same complex, shared input] STAT1.
- IFNA17 is acted on by [catalysis] PTPN1.
- IFNA17 is functionally linked, without direction, to [catalysis, inhibition] PTPN11, PTPN6.
- IFNA17 is functionally linked, without direction, to [same complex, same reaction, shared input] SOCS1, SOCS3.
- IFNA17 is functionally linked, without direction, to [same reaction] FOS, JUN, NFATC1, NFATC2, NFATC3.
- IFNA17 is inhibited by (-) [inhibition] RPS27A, UBA52, UBB, UBC.